One subsystem of iSDY_1059, a genome-scale metabolic model of Shigella dysenteriae Sd197: 1 reaction and 2 genes.

1. Glutamate synthase (NADPH), EC 1.4.1.13
   2-Oxoglutarate + L-Glutamine + H+ + NADPH → 2 L-Glutamate + NADP+  (cytosol)
   Genes: gltB [SDY_3393] and gltD [SDY_3394]

Genes: gltB, gltD

Subsystem: Glutamate metabolism